Automatic matches of the figure's words to Homo sapiens gene names (unchecked): HDAC9, HDAC1, HDAC2, HDAC3, HDAC8, HDAC4, HDAC5, HDAC7, HDAC6, HDAC10, SIRT1, SIRT2, SIRT3, SIRT4, SIRT5, SIRT6, SIRT7, HDAC11, SEMA6A, FZD4, NMUR1, LPAR3, LGR6, MRGPRX3, MRGPRX4, GPR151, OXER1, GPRC6A, MRGPRX1, VN1R17P, GPR166P, GRM1, GRM2, GRM3, GRM4, GRM5, GRM6, GRM7, GRM8, CASR, GABBR1, GABBR2, GPR156, GPR158, GPR179, GPRC5A, GPRC5B, GPRC5C, GPRC5D, FFAR3, NUCB1, ERVK-8, ERVK-10, ERVK-9, ERVK-21, ERVK-18, ERVK-25, ERVK-24, ERVK-19, CAMP

Caption: Schematic overview of cathelicidin‐mediated signalling along the gut–brain axis. Microbial metabolites in the gut lumen, particularly SCFAs, act on the gut epithelium and intestinal epithelial cells to induce CAMP gene transcription and LL‐37 production via HDAC and GPCR pathways, while vitamin D activates CAMP via VDRE in the same cells and in macrophages. LL‐37 released into the bloodstream integrates these gut‐derived signals and reaches the CNS, where neurons, microglia and astrocytes express receptors for LL‐37 and produce LL‐37 locally. Context‐dependent LL‐37 levels help to maintain CNS homeostasis at low concentrations but contribute to neuroinflammation and tissue injury when LL‐37 is excessively elevated. Abbreviations: CAMP, cathelicidin antimicrobial peptide gene (human); CNS, central nervous system; GPCR, G protein‐coupled receptor; HDAC, histone deacetylase; LL‐37, human cathelicidin antimicrobial peptide; SCFAs, short‐chain fatty acids; VDRE, vitamin D response element
Paper: Immunomodulatory effects of cathelicidin in the gut–brain axis: A novel link between mucosal immunity and neuroinflammation. Mehrdad Nourizadeh, et al. Exp Physiol. 2026 Apr;111(4). PMC13140344, F1
Pathway figure: Cathelicidin‐mediated signalling along the gut–brain axis
